VSTM2L (V-set and transmembrane domain containing 2 like)
Signalling relations curated in SPIKE. Organism: Homo sapiens.

Interacts with: ATXN1 (IP) [PMID 16713569]